MNXR204375: reaction in the MetaNetX namespace

Reaction: octanedioyl-CoA (MNXM1101921) + (S)-carnitine (MNXM1105736) = CoA (MNXM727276) + O-octanedioylcarnitine (MNXM729942)
Mass and charge balanced.
Compounds:
- octanedioyl-CoA (MNXM1101921; chebi:76317), C29H43N7O19P3S, charge -5, SMILES CC(C)(COP(=O)([O-])OP(=O)([O-])OC[C@H]1O[C@@H](N2C=NC3=C2N=CN=C3N)[C@H](O)[C@@H]1OP(=O)([O-])[O-])[C@@H](O)C(=O)NCCC(=O)NCCSC(=O)CCCCCCC(=O)[O-]
- (S)-carnitine (MNXM1105736; chebi:11060), C7H15NO3, charge 0, SMILES C[N+](C)(C)C[C@@H](O)CC(=O)[O-]
- CoA (MNXM727276; chebi:57287), C21H32N7O16P3S, charge -4, SMILES CC(C)(COP(=O)([O-])OP(=O)([O-])OC[C@H]1O[C@@H](N2C=NC3=C2N=CN=C3N)[C@H](O)[C@@H]1OP(=O)([O-])[O-])[C@@H](O)C(=O)NCCC(=O)NCCS
- O-octanedioylcarnitine (MNXM729942; chebi:77083), C15H26NO6, charge -1, SMILES C[N+](C)(C)CC(CC(=O)[O-])OC(=O)CCCCCCC(=O)[O-]

The same reaction in each source database:
- VMH C8DCc: L-Carnitine + suberylcoa => Coenzyme A + suberyl carnitine
- VMH SUBERCROT: L-Carnitine + suberylcoa => Coenzyme A + suberyl carnitine
